Regulon: LexA regulon
Organism: Sulfitobacter sp. EE-36
Source: RegPrecise 3
Regulator type: Transcription factor
Regulation mode: repressor
Size: 12 genes in 9 operons
Method: comparative genomics reconstruction; positions are relative to the first gene's start codon
Biological process: SOS response
Effector: DNA damage
Regulator family: LexA
Regulator locus tag: EE36_16202
Regulog: LexA - Rhodobacterales

Regulated operons:
- umuD-umuC. Site: GAACACATAGAGAAC at -154 (score 1.4). Genes: umuD (EE36_13253): DNA polymerase V, subunit UmuD; umuC (EE36_13258): DNA polymerase V, subunit UmuC.
- uvrD. Site: GAACATTTTGCGAAC at -55 (score 2.1). Genes: uvrD (EE36_17037): ATP-dependent DNA helicase II.
- lexA. Site: ACACAAAACAGGAAC at -56 (score -0.3). Genes: lexA (EE36_16202): SOS-response repressor and protease LexA (EC 3.4.21.88).
- ruvC-ruvA-ruvB. Site: GTTCGCGTTTCGTGC at -56 (score 5.2). Genes: ruvC (EE36_09705): Crossover junction endodeoxyribonuclease RuvC (EC 3.1.22.4); ruvA (EE36_09710): Holliday junction DNA helicase RuvA; ruvB (EE36_09715): Holliday junction DNA helicase RuvB.
- uvrA. Site: GTTCCCCTTGTGTTC at -78 (score 5.1). Genes: uvrA (EE36_13533): Excinuclease ABC subunit A.
- PF04055. Site: GTTCCTAATTTGTTC at -27 (score 5). Genes: PF04055 (EE36_15677): Radical SAM domain protein.
- recA. Sites: GTTCTCATTTTGATC at -104 (score 5.1); GAACATAGAAAGAAC at -82 (score 1.1). Genes: recA (EE36_14243): Recombinase A.
- PF06319. Site: GTTCATGAATTGTTC at -26 (score 4.7). Genes: PF06319 (EE36_02883): Transcription elongation factor.
- radA. Site: GTTTCCCCTTTGTTC at -29 (score 4.7). Genes: radA (EE36_16347): DNA repair protein RadA.
